Target: JAK2+TYK2
Organism: Homo sapiens
Identifier: complex of O60674_P29597

Regulation collected from pathway and interaction resources:
- Signalling regulators without a cited paper, each activates JAK2+TYK2: IL12RB1+IL12RB2, IL12RB1+IL23R [KEGG-MEDICUS]

Intercellular roles and location: intracellular, intracellular intercellular related, receptor